Regulon: FadR regulon
Organism: Shewanella loihica PV-4
Source: RegPrecise 3
Regulator type: Transcription factor
Regulation mode: repressor (activator)
Size: 7 genes in 6 operons
Method: comparative genomics reconstruction; positions are relative to the first gene's start codon
Biological process: Fatty acid degradation
Effector: Palmitoyl-CoA; Oleoyl-CoA
Regulator family: GntR/Others
Regulator locus tag: Shew_2174
Regulog: FadR - Shewanellaceae

Regulated operons:
Operon SO4716
  Site: AACTGGCCTGACCAGTT at -91 (score 5.4)
  SO4716 (Shew_3680): Acetyltransferase, GNAT family
Operon fadI-fadJ
  Site: TGATGGTCTGACCTGTT at -112 (score 4.9)
  fadI (Shew_2426): FadI component of anaerobic fatty acid oxidation complex
  fadJ (Shew_2425): FadJ component of anaerobic fatty acid oxidation complex
Operon fadL
  Site: ATCTGGTCGGAGTTGTT at -133 (score 4.6)
  fadL (Shew_2436): Long-chain fatty acid transport protein
Operon SO0572
  Site: TTCTGGACTGACCAGTA at -52 (score 4.5)
  SO0572 (Shew_0454): Enoyl-CoA hydratase (EC 4.2.1.17)
Operon fadR
  Site: CTCTGGTATGATCAGTT at -54 (score 3.8)
  fadR (Shew_2174): Transcriptional regulator for fatty acid degradation FadR, GntR family
Operon fadE
  Site: CACAGGTCTGACCAGCA at -93 (score 4.7)
  fadE (Shew_2108): Acyl-CoA dehydrogenase, short-chain specific (EC 1.3.99.2)
